Research Progress on the Regulation Mechanism of Key Signal Pathways Affecting the Prognosis of Glioma
Research Progress on the Regulation Mechanism of Key Signal Pathways Affecting the Prognosis of Glioma. Hao Wu, et al. Front Mol Neurosci. 2022;15:910543. PMC9354928, F3

TSC-mTORC1 signaling pathway.

Automatic matches of the figure's words to Homo sapiens gene names (unchecked): HIF1A, RHEB, MLST8, EIF4E, ATG13, ULK1, ULK2
Automatic matches of the figure's words to Mus musculus gene names (unchecked): Hif1a, Rheb, Mlst8, Mtor, Tsc2, Tsc1, Eif4e, Atg13, Ulk1, Ulk2
